PLCG1: innate immunity interactions
Curated in InnateDB. Organism: Homo sapiens.

- AXL interacts with PLCG1 (physical association). far western blotting, PMID 9178760; coimmunoprecipitation, kidney cell line, PMID 9178760
- CD33 interacts with PLCG1 (physical association). pull down, promyelocytic leukemia cell line, PMID 17947393
- Complex of 3 interactors (physical association). anti tag coimmunoprecipitation, B cell, Burkitt lymphoma cell line, PMID 8627166
- Complex of 3 interactors (physical association). anti tag coimmunoprecipitation, epithelial cell, embryonic kidney cell line, PMID 20080774
- Complex of 3 interactors (physical association; AR dna). electrophoretic mobility supershift assay, epithelial cell, embryonic kidney cell line, PMID 20080774
- MAPT physically interacts with PLCG1 (physical interaction). pull down, PMID 18467332
- PLCG1 interacts with ABL1 (physical association). peptide array, PMID 17474147
- PLCG1 interacts with ABL2 (physical association). pull down, epithelial cell, embryonic kidney cell line, PMID 17474147; peptide array, PMID 17474147
- PLCG1 interacts with ADNP (physical association). peptide array, PMID 17474147
- PLCG1 interacts with AFF2 (physical association). peptide array, PMID 17474147
- PLCG1 interacts with AIRE (physical association). peptide array, PMID 17474147
- PLCG1 interacts with AKAP2 (physical association). peptide array, PMID 17474147
- PLCG1 interacts with ARHGEF11 (physical association). peptide array, PMID 17474147
- PLCG1 interacts with ASAP1 (physical association). pull down, T cell, T-lymphocyte cell line, PMID 17474147; coimmunoprecipitation, T cell, T-lymphocyte cell line, PMID 17474147; peptide array, PMID 17474147
- PLCG1 interacts with ASAP2 (physical association; ASAP2 dna). pull down, epithelial cell, embryonic kidney cell line, PMID 17474147; peptide array, PMID 17474147
- PLCG1 interacts with CAST (physical association). peptide array, PMID 17474147
- PLCG1 interacts with CD22 (physical association). anti bait coimmunoprecipitation, B cell, Burkitt lymphoma cell line, PMID 8627166; affinity chromatography technology, PMID 8627166
- PLCG1 interacts with CHAF1A (physical association). peptide array, PMID 17474147
- PLCG1 interacts with CKAP5 (physical association). peptide array, PMID 17474147
- PLCG1 interacts with COBRA1 (physical association). peptide array, PMID 17474147
- PLCG1 interacts with CSMD2 (physical association). peptide array, PMID 17474147
- PLCG1 interacts with DLGAP1 (physical association). peptide array, PMID 17474147
- PLCG1 interacts with DLGAP3 (physical association). peptide array, PMID 17474147
- PLCG1 interacts with DLX4 (physical association). peptide array, PMID 17474147
- PLCG1 interacts with DTNBP1 (physical association). peptide array, PMID 17474147
- PLCG1 interacts with DUSP15 (physical association). peptide array, PMID 17474147
- PLCG1 interacts with EFS (physical association). peptide array, PMID 17474147
- PLCG1 interacts with EPX (physical association). peptide array, PMID 17474147
- PLCG1 interacts with EXTL3 (physical association). peptide array, PMID 17474147
- PLCG1 interacts with F2RL2 (physical association). peptide array, PMID 17474147
- PLCG1 interacts with FANCA (physical association). peptide array, PMID 17474147
- PLCG1 interacts with FCGR2B (physical association). peptide array, PMID 17474147
- PLCG1 interacts with FCGR2C (physical association). peptide array, PMID 17474147
- PLCG1 interacts with FLNA (physical association). peptide array, PMID 17474147
- PLCG1 interacts with FLNB (physical association). peptide array, PMID 17474147
- PLCG1 interacts with FLNC (physical association). peptide array, PMID 17474147
- PLCG1 interacts with GHR (physical association). peptide array, PMID 17474147
- PLCG1 interacts with ID4 (physical association). peptide array, PMID 17474147
- PLCG1 interacts with IL3RA (physical association). peptide array, PMID 17474147
- PLCG1 interacts with JAK2 (physical association). affinity chromatography technology, PMID 14978237; peptide array, PMID 17474147
- PLCG1 interacts with LIG3 (physical association). peptide array, PMID 17474147
- PLCG1 interacts with MAP4 (physical association). peptide array, PMID 17474147
- PLCG1 interacts with MAP4K1 (physical association). pull down, epithelial cell, embryonic kidney cell line, PMID 17474147; anti tag coimmunoprecipitation, epithelial cell, embryonic kidney cell line, PMID 17474147; coimmunoprecipitation, T cell, T-cell lymphoma cell, PMID 17474147; peptide array, PMID 17474147
- PLCG1 interacts with MEPE (physical association). peptide array, PMID 17474147
- PLCG1 interacts with PDIA2 (physical association). peptide array, PMID 17474147
- PLCG1 interacts with PHACTR2 (physical association). peptide array, PMID 17474147
- PLCG1 interacts with PPFIA4 (physical association). peptide array, PMID 17474147
- PLCG1 interacts with RAG1 (physical association). peptide array, PMID 17474147
- PLCG1 interacts with RGS7 (physical association). peptide array, PMID 17474147
- PLCG1 interacts with RIN3 (physical association). pull down, epithelial cell, embryonic kidney cell line, PMID 17474147; peptide array, PMID 17474147
- PLCG1 interacts with RPL13 (physical association). peptide array, PMID 17474147
- PLCG1 interacts with RRAS (physical association). peptide array, PMID 17474147
- PLCG1 interacts with RYR1 (physical association). peptide array, PMID 17474147
- PLCG1 interacts with SEC24B (physical association). peptide array, PMID 17474147
- PLCG1 interacts with SERPINC1 (physical association). peptide array, PMID 17474147
- PLCG1 interacts with SHANK2 (physical association). pull down, epithelial cell, embryonic kidney cell line, PMID 17474147; peptide array, PMID 17474147
- PLCG1 interacts with SHANK3 (physical association). peptide array, PMID 17474147
- PLCG1 interacts with SLC23A1 (physical association). peptide array, PMID 17474147
- PLCG1 interacts with SNX17 (physical association). peptide array, PMID 17474147
- PLCG1 interacts with SNX7 (physical association). peptide array, PMID 17474147
- PLCG1 interacts with SOS2 (physical association). affinity chromatography technology, PMID 10940929; pull down, T cell, T-lymphocyte cell line, PMID 17474147; coimmunoprecipitation, T cell, T-lymphocyte cell line, PMID 17474147; peptide array, PMID 17474147
- PLCG1 interacts with SPEN (physical association). peptide array, PMID 17474147
- PLCG1 interacts with SUV39H2 (physical association). peptide array, PMID 17474147
- PLCG1 interacts with TDRD1 (physical association). peptide array, PMID 17474147
- PLCG1 interacts with TGOLN2 (physical association). peptide array, PMID 17474147
- PLCG1 interacts with TRAIP (physical association). peptide array, PMID 17474147
- PLCG1 interacts with ZP2 (physical association). peptide array, PMID 17474147
- SELE interacts with PLCG1 (physical association). affinity chromatography technology, PMID 12960351; coimmunoprecipitation, endothelial cell, umbilical vein endothelial cell line, PMID 12960351
- SOS1 interacts with PLCG1 (physical association). affinity chromatography technology, PMID 10913276; affinity chromatography technology, PMID 10940929; peptide array, PMID 17474147; pull down, PMID 9020117